Relations of Homo sapiens HSD11B2 in Recon X, through Pathway Commons
These relations were computed from reaction records, so a cited paper may support only one of the underlying steps.

HSD11B2 catalyses a step that precedes the step catalysed by CYP17A1 [PMID 7859916, 10049998, 11673786, 15466942].
HSD11B2 controls consumption of cortisol [PMID 1885595, 2889032, 7859916, 11673786, 15466942, 17515840 and 3 more]; cortisone [PMID 7859916, 11673786, 15466942].
HSD11B2 controls production of cortisol [PMID 7859916, 11673786, 15466942]; cortisone [PMID 1885595, 2889032, 7859916, 11673786, 15466942, 17515840 and 2 more].